Curated chemical-gene interactions, Comparative Toxicogenomics Database
Organism: Homo sapiens

The compound results in decreased secretion of protein:
- CCL2, CXCL1, CXCL8 (PMID 12231210)

The compound results in increased expression of mRNA:
- TIMP2 (PMID 10743803)

Interactions in context:
- ABCG2 gene polymorphism affects the transport of the compound (PMID 18167504)
- ABCG2 protein results in increased transport of the compound (PMID 18167504)
- NAT2 gene polymorphism affects the acetylation of the compound (PMID 18167504)
- NAT2 protein results in increased acetylation of the compound (PMID 18167504)
- the compound inhibits the reaction [Endotoxins results in increased expression of TNF protein] (PMID 7496871)

Effects on cell and tissue processes:
- the compound inhibits the reaction [N-Formylmethionine Leucyl-Phenylalanine results in increased leukocyte chemotaxis], in Neutrophils (PMID 1732379, 3016092)
- the compound inhibits the reaction [Tetradecanoylphorbol Acetate results in increased leukocyte chemotaxis], in Neutrophils (PMID 1732379)

Compound: Sulfapyridine (MeSH D013427)
